Organism: Homo sapiens
Source: DisGeNet, disease

Members (8):
PMP22, POMC, RAPGEF2, SAMD12, SCN1A, SCN9A, STXBP1, TNRC6A

Category: Idiopathic Myoclonic Epilepsy